Type: protein
Organism: Homo sapiens

Targets:
1. [this protein] is a component of LUBAC (complex). PMID 17006537
2. [this protein] stabilizes NR0B1 by monoubiquitination. PMID 19237537
3. [this protein] up-regulates the activity of CASP1 by polyubiquitination. PMID 32122970
4. [this protein] up-regulates the activity of IKBKG by polyubiquitination. PMID 24469399

Regulator: RNF31
Identifier: Q96EP0
Protein name: E3 ubiquitin-protein ligase RNF31